Kcng3 (MGI:MGI:2663923)
GO-CAM causal activity model. Organism: Mus musculus.

Annotated activities:
- Kcng3 acts causally upstream of or within regulation of potassium ion transport [PMID 15046870]
- Kcng3 has potassium channel regulator activity [PMID 15046870]